Pathway figure: The folate pathway in pancreatic cancer risk
Paper: The role of the folate pathway in pancreatic cancer risk. Shirisha Chittiboyina, et al. PLoS One. 2018;13(2):e0193298. PMC5825090, F1
Text mining of the figure suggests these Homo sapiens genes: TYMS, DHFR, MTHFD1, BHMT, GNMT, MTR, CHDH, MTHFR, MTRR, PC, AHCY, PEMT, CBS, CTH

Caption: Depiction of folate uptake and reduction, transmethylation, and transulfuration pathways. Genes in the shaded circles were analyzed for single nucleotide polymorphisms. RFC, reduced folate carrier; PCFT, proton coupled folate transporter; DHF, dihydrofolate; THF, tetrahydrofolate; DHFR, dihydrofolate reductase; SHMT, serine hydroxymethyltransferase; MTHFR, methylene tetrahydrofolate reductase; MTHFD1, methylene tetrahydrofolate dehydrogenase 1; TYMS, thymidylate synthase; MTR, methionine synthase; MTRR, methionine synthase reductase; BHMT, betaine hydroxymethyl transferase; CHDH, choline dehydrogenase; PC, phosphatidylcholine; PE, phosphatidylethanolamine; PEMT, phosphatidylethanolamine N-methyltransferase; SAM, S-adenosyl methionine; MAT, methionine adenosyltransferase; SAH, S-adenosyl homocysteine; AHCY, S-adeonsyl-L-homocysteine hydrolase; GSH, glutathione; CBS, cystathione ß-synthase; CTH, cystathionase; GS, glutathione synthase.
